Organism: Bacteroides thetaiotaomicron (strain ATCC 29148 / DSM 2079 / JCM 5827 / CCUG 10774 / NCTC 10582 / VPI-5482 / E50)

Member: N-succinylornithine carbamoyltransferase, gene argF' (BT_3717), UniProt Q8A1E9, EC 2.1.3.11
  N(2)-succinyl-L-ornithine + carbamoyl phosphate => N(2)-succinyl-L-citrulline + phosphate + H(+) [RHEA:25884]
  Evidence for the pathway: by similarity
Regulator: Arginine repressor, gene argR (BT_3762), UniProt Q8A1A4
  Location: Cytoplasm
  Function: Regulates arginine biosynthesis genes.

Sub-pathway: L-arginine from L-ornithine and carbamoyl phosphate
Step 3 of 3: Argininosuccinate lyase, gene argH (BT_3733), UniProt Q8A1D3, EC 4.3.2.1
  2-(N(omega)-L-arginino)succinate = fumarate + L-arginine [RHEA:24020]
  Location: Cytoplasm
  Evidence for the pathway: by sequence model

Sub-pathway: N(2)-acetyl-L-ornithine from L-glutamate
Step 2 of 4: Acetylglutamate kinase, gene argB (BT_3395), UniProt Q8A2B0, EC 2.7.2.8
  N-acetyl-L-glutamate + ATP = N-acetyl-L-glutamyl 5-phosphate + ADP [RHEA:14629]
  Location: Cytoplasm
  Function: Catalyzes the ATP-dependent phosphorylation of N-acetyl-L-glutamate.
  Evidence for the pathway: by sequence model
Step 3 of 4: N-acetyl-gamma-glutamyl-phosphate reductase, gene argC (BT_3759), UniProt Q8A1A7, EC 1.2.1.38
  N-acetyl-L-glutamate 5-semialdehyde + phosphate + NADP(+) = N-acetyl-L-glutamyl 5-phosphate + NADPH + H(+) [RHEA:21588]
  Location: Cytoplasm
  Evidence for the pathway: by sequence model

Pathway: L-arginine biosynthesis (amino-acid biosynthesis) in Bacteroides thetaiotaomicron (strain ATCC 29148 / DSM 2079 / JCM 5827 / CCUG 10774 / NCTC 10582 / VPI-5482 / E50).
